TE/CLC containing NR-PKSs involved in melanin biosynthesis
Unraveling polyketide synthesis in members of the genus Aspergillus. Yi-Ming Chiang, et al. Appl Microbiol Biotechnol. ;86(6):1719-1736. PMC3110678, F4

TE/CLC containing NR-PKSs involved in melanin biosynthesis. a Biosynthetic pathway of YWA1 (10), T4HN (11), and melanin (pathway A); and isocoumarin formation in the absence of TE/CLC domain (pathway B). b Proposed mechanism of Claisen cyclization by TE/CLC domain of WA
